Reaction: 1-octadec-9-enoyl-sn-glycerol 3-phosphate + (11Z)-octadecenoyl-CoA = 1-(9Z)-octadecenoyl,2-(11Z)-octadecenoyl-sn-glycerol 3-phosphate + CoA
Not balanced or not checked.
Compounds:
- 1-octadec-9-enoyl-sn-glycerol 3-phosphate (MNXM145555; biggM:1odec9eg3p)
- (11Z)-octadecenoyl-CoA (MNXM728520; chebi:75121), C39H64N7O17P3S, charge -4, SMILES CCCCCC/C=C\CCCCCCCCCC(=O)SCCNC(=O)CCNC(=O)[C@H](O)C(C)(C)COP(=O)([O-])OP(=O)([O-])OC[C@H]1O[C@@H](N2C=NC3=C2N=CN=C3N)[C@H](O)[C@@H]1OP(=O)([O-])[O-]
- 1-(9Z)-octadecenoyl,2-(11Z)-octadecenoyl-sn-glycerol 3-phosphate (MNXM145697; biggM:pa1819Z18111Z)
- CoA (MNXM727276; chebi:57287), C21H32N7O16P3S, charge -4, SMILES CC(C)(COP(=O)([O-])OP(=O)([O-])OC[C@H]1O[C@@H](N2C=NC3=C2N=CN=C3N)[C@H](O)[C@@H]1OP(=O)([O-])[O-])[C@@H](O)C(=O)NCCC(=O)NCCS

The same reaction in each source database:
- ModelSEED: 1-octadec-9-enoyl-sn-glycerol 3-phosphate + (11Z)-octadecenoyl-coa = CoA + 1-(9Z)-octadecenoyl,2-(11Z)-octadecenoyl-sn-glycerol 3-phosphate

Names: 1-octadec-9-enoyl-sn-glycerol 3-phosphateO-acyltransferase ((11Z)-C18:1) (CoA substrate); R_AGPATCOA1819Z18111Z

Source identifiers: ModelSEED rxn34863
MetaNetX MNXR180746
